Organism: Propionibacterium freudenreichii subsp. freudenreichii

Member: Coproporphyrinogen III oxidase, gene cgoX, UniProt O32434, EC 1.3.3.15
  coproporphyrinogen III + 3 O2 => coproporphyrin III + 3 H2O2 [RHEA:43436]
  Cofactors: FAD
  Location: Cytoplasm
  Evidence for the pathway: by similarity
Member: Coproporphyrin III ferrochelatase, gene cpfC, UniProt P72183, EC 4.99.1.9
  coproporphyrin III + Fe(2+) => Fe-coproporphyrin III + 2 H(+) [RHEA:49572]
  Location: Cytoplasm
  Evidence for the pathway: by sequence model

Pathway: protoheme biosynthesis (porphyrin-containing compound metabolism) in Propionibacterium freudenreichii subsp. freudenreichii.
